Kbtbd13 (MGI:MGI:1921742)
Organism: Mus musculus
Type: Gene Ontology causal activity model

Annotated activities:
- Kbtbd13 has actin filament binding [PMID 31671076]
- Kbtbd13 acts causally upstream of or within relaxation of skeletal muscle [PMID 31671076]
- Kbtbd13 acts causally upstream of or within regulation of the force of skeletal muscle contraction [PMID 31671076]
- Kbtbd13 acts causally upstream of or within actin filament organization [PMID 31671076]
Other statements:
- Kbtbd13 (located in Z disc) [PMID 31671076]
- Kbtbd13 (located in myofibril) [PMID 31671076]